Reaction: 5-(4-acetoxybut-1-ynyl)-2,2'-bithiophene O-acetylhydrolase
KEGG reaction R04490

## Equation
5-(4-Acetoxybut-1-ynyl)-2,2'-bithiophene + H2O <=> 5-(4-Hydroxybut-1-ynyl)-2,2'-bithiophene + Acetate

## Compounds
  H2O (C00001, H2O)
  Acetate (C00033, C2H4O2)
  5-(4-Acetoxybut-1-ynyl)-2,2'-bithiophene (C04485, C14H12O2S2)
  5-(4-Hydroxybut-1-ynyl)-2,2'-bithiophene (C04486, C12H10OS2)

## Substrate-product pairs
  Acetate / 5-(4-Acetoxybut-1-ynyl)-2,2'-bithiophene (RC00020)
  5-(4-Acetoxybut-1-ynyl)-2,2'-bithiophene / 5-(4-Hydroxybut-1-ynyl)-2,2'-bithiophene (RC00041)

## Enzymes
  acetoxybutynylbithiophene deacetylase (EC 3.1.1.54)

## Cross-references
  RHEA: 11551
